MNXR173729: formate:quinone oxidoreductase

Reaction: CO2 (MNXM13) + a quinol (MNXM4100) = formate (MNXM39) + C15602 (MNXM496895)
Not balanced or not checked.
EC numbers: 1.1.5.6 (Transferred entry: 1.17.5.3)

The same reaction in each source database:
- ModelSEED rxn16336 (formate:quinone oxidoreductase; R09494): Formate + C15602 = CO2 + p-Hydroquinone
